MNXR199294: reaction in the MetaNetX namespace

Reaction: brucine = 11-demethylbrucine
Not balanced or not checked.

The same reaction in each source database:
- KEGG R13341: 11-Demethylbrucine <=> Brucine
